PLET1: pathway-derived functional interactions
Reactome functional interaction network. Organism: Homo sapiens.

- PLET1 is acted on by [catalysis] GPLD1.